One subsystem of Published model iMO1056, a genome-scale metabolic model of Pseudomonas aeruginosa PAO1: 22 reactions and 31 genes.
The model file names no subsystems; reactions are grouped by the subsystem or pathway that their identifiers have in BiGG, VMH, KEGG or MetaCyc, so a group may be only a fragment of its pathway.

1. arabinose-5-phosphate isomerase, EC 5.3.1.13
   D-Ribulose 5-phosphate ⇌ D-Arabinose 5-phosphate  (cytosol)
   Genes: PA4457

2. N-acetylglucosamine-6-phosphate deacetylase, EC 3.5.1.25
   N-Acetyl-D-glucosamine 6-phosphate + H2O → Acetate + D-Glucosamine 6-phosphate  (cytosol)
   Genes: PA3758

3. alcohol dehydrogenase (glycerol), EC 1.1.1.21, 1.1.1.72
   D-Glyceraldehyde + H+ + NADH ⇌ Glycerol + NAD+  (cytosol)
   Genes: adhC

4. glycerol kinase, EC 2.7.1.30
   ATP + Glycerol → ADP + sn-Glycerol 3-phosphate + H+  (cytosol)
   Genes: glpK or (PA3579 or PA1487)

5. glycerol-3-phosphate dehydrogenase (NADP), EC 1.1.1.94
   sn-Glycerol 3-phosphate + NADP+ ⇌ Dihydroxyacetone phosphate + H+ + NADPH  (cytosol)
   Genes: gpsA

6. L-fuculose 1-phosphate aldolase, EC 4.1.2.17
   L-Fuculose 1-phosphate ⇌ Dihydroxyacetone phosphate + L-Lactaldehyde  (cytosol)
   Genes: PA1683

7. aldehyde dehydrogenase (acetaldehyde, NAD), EC 1.2.1.3, 1.2.1.5
   Acetaldehyde + H2O + NAD+ → Acetate + 2 H+ + NADH  (cytosol)
   Genes: exaC or PA4022 or PA0219 or PA5312

8. fatty acid oxidation (Butanoyl-CoA )
   Butanoyl-CoA + FAD + H2O + NAD+ → Acetoacetyl-CoA + FADH2 + H+ + NADH  (cytosol)

9. gluconokinase, EC 2.7.1.12
   ATP + D-Gluconate → 6-Phospho-D-gluconate + ADP + H+  (cytosol)
   Genes: PA2321 or PA2321

10. mannitol-1-phosphate 5-dehydrogenase, EC 1.1.1.17
   D-Mannitol 1-phosphate + NAD+ ⇌ D-Fructose 6-phosphate + H+ + NADH  (cytosol)
   Genes: mtlD

11. mannose-6-phosphate isomerase, EC 5.3.1.8
   D-Mannose 6-phosphate ⇌ D-Fructose 6-phosphate  (cytosol)
   Genes: wbpW or algA

12. methylmalonyl-CoA epimerase, EC 5.1.99.1
   (R)-Methylmalonyl-CoA ⇌ (S)-Methylmalonyl-CoA  (cytosol)

13. methylmalonyl-CoA mutase
   (R)-Methylmalonyl-CoA → Succinyl-CoA  (cytosol)

14. Phosphofructokinase, EC 2.7.1.11, 2.7.1.144, 2.7.1.56
   ATP + D-Tagatose 6-phosphate → ADP + H+ + D-Tagatose 1,6-biphosphate  (cytosol)
   Genes: fruK

15. phosphoglycolate phosphatase, EC 3.1.3.18
   2-Phosphoglycolate + H2O → Glycolate + Phosphate  (cytosol)
   Genes: PA3172 or PA3941 or PA0608

16. phosphomannomutase, EC 5.4.2.8
   D-Mannose 1-phosphate ⇌ D-Mannose 6-phosphate  (cytosol)
   Genes: algC

17. ribokinase, EC 2.7.1.15
   ATP + D-Ribose → ADP + H+ + alpha-D-Ribose 5-phosphate  (cytosol)
   Genes: rbsK

18. alpha,alpha-trehalase, EC 3.2.1.28
   H2O + Trehalose → 2 D-Glucose  (cytosol)
   Genes: treA

19. UDPglucose 4-epimerase, EC 5.1.3.2
   UDPglucose ⇌ UDPgalactose  (cytosol)
   Genes: wbpM or galE or wbpK or PA4068

20. UDPglucose--hexose-1-phosphate uridylyltransferase, EC 2.7.7.12
   alpha-D-Galactose 1-phosphate + UDPglucose ⇌ D-Glucose 1-phosphate + UDPgalactose  (cytosol)
   Genes: galU

21. phosphoglucomutase, EC 5.4.2.2, 5.4.2.5, 5.4.2.8
   D-Glucose 1-phosphate ⇌ D-Glucose 6-phosphate  (cytosol)
   Genes: algC or pgm

22. xylulokinase, EC 2.7.1.17
   ATP + D-Xylulose → ADP + H+ + D-Xylulose 5-phosphate  (cytosol)
   Genes: PA3024 or mtlY

Genes: PA4457, PA3758, adhC, exaC, PA4022, PA0219, PA5312, PA1683, gpsA, glpK, PA3579, PA1487, PA2321, mtlD, wbpW, algA, fruK, PA3172, PA3941, PA0608, algC, pgm, rbsK, treA, wbpM, galE, wbpK, PA4068, galU, PA3024, mtlY

Subsystem: Alternate Carbon Metabolism